Organism: Homo sapiens
Source: HumanCyc 17.1

Steps:
1. H+ + sulfate + ATP => diphosphate + adenosine 5'-phosphosulfate (EC 2.7.7.4)
   enzyme: Adenylyl-sulfate kinase, encoded by PAPSS1, PAPSS2
2. adenosine 5'-phosphosulfate + ATP => ADP + H+ + phosphoadenosine-5'-phosphosulfate (EC 2.7.1.25)
   enzyme: Adenylyl-sulfate kinase, encoded by PAPSS2; evidence: PMID 11931637, 9771708, 11931653, 9671738, 10679223, 10559207. Note: Bifunctional polypeptide; has ATP sulfurylase and adenosine 5'-phosphosulfate kinase activites, required for the synthesis of sulfonate donor 3'-phosphoadenosine 5'-phosphosulfate [PMID 11125071]
   enzyme: Adenylyl-sulfate kinase, encoded by PAPSS1; evidence: PMID 9648242, 9576487, 11931637, 9771708, 9668121, 9671738, 10679223. Note: Bifunctional polypeptide; has ATP sulfurylase and adenosine 5'-phosphosulfate kinase activites, required for the synthesis of sulfonate donor 3'-phosphoadenosine 5'-phosphosulfate. Summary: Three-prime-phosphoadenosine 5-prime-phosphosulfate (PAPS) is the sulfate donor cosubstrate for all sulfotransferase (SULT) enzymes (Xu et al., 2000 [PubMed 10679223]). SULTs catalyze the sulfate conjugation of many endogenous and exogenous compounds, including drugs and other xenobiotics. In humans, PAPS is synthesized from adenosine 5-prime triphosphate (ATP) and inorganic sulfate by 2 isoforms, PAPSS1 and PAPSS2 (MIM 603005).[supplied by OMIM] [PMID 11125071]

Genes (2): PAPSS1, PAPSS2

This is the pathway sulfate activation for sulfonation

Identifier: PWY-5340
Synonyms: sulfation pathway
Pathway class: Sulfur Compound Metabolism; Metabolite Activation
Evidence: computational, experimental

Summary:
General Background The sulfonation of biological compounds (sulfoconjugation) is a fundamental metabolic process, in which a sulfate group is added to an oxygen moiety to form a sulfate ester bond. The sulfonation of biomolecules occurs widely and results in a dramatic change in the physicochemical property of the sulfonated compounds. Sulfonated macromolecules such as a glycosaminoglycan, heparin or a glucosinolate are involved in many important processes, such as cell adhesion, hemostasis, the viscoelastic properties of connective tissue, and plant defense mechanisms. The sulfonation of tyrosine residues has been established as a post-translational modification for many secretory and membrane proteins (see protein-tyrosine sulfotransferase 1) and sulfated versions of lipids such as sphingolipids and galactoglycerolipids are found in the brain, peripheral nerves, and reproductive tissues of mammals. In addition, sulfoconjugation is important in the biotransformation of many low molecular weight compounds such as neurotransmitters and hormones, including catecholamines, iodothyronines, and steroids, and in the production of plant secondary metabolites, such as glucosinolates. Another role for sulfonation is the detoxification and removal of drugs and xenobiotics compounds [PMID 9668121]. About This Pathway In the course of sulfonation, inorganic sulfate must be activated prior to being transferred to an acceptor molecule [PMID 13851709]. In many organisms, including plants and mammals, 3'-phosphoadenylyl-sulfate (PAPS) is used as the universal sulfonate donor for all sulfotransferase reactions [PMID 13575436, 6107250]. The activation of inorganic sulfate to form PAPS is achieved by the concerted action of two enzymes. The first step is catalyzed by sulfate adenylyltransferase (also known as ATP-sulfurylase) and involves the reaction of inorganic sulfate with ATP to form adenosine 5'-phosphosulfate (APS) and inorganic pyrophosphate (PPi). This enzyme has an unfavorable equilibrium (Keq ~ 10^-7 M) in the direction of APS formation, and it has been postulated that the reaction is driven by the hydrolysis of PPi by a ubiquitous inorganic pyrophosphatase [PMID 2821345]. In Escherichia coli it was found that the enzyme couples the formation of APS to hydrolysis of GTP [PMID 8117661]. The second step is catalyzed by sulfate adenylyltransferase and involves the reaction of APS with ATP to form PAPS and ADP. In mammals, all of the APS is converted to PAPS and used for sulfonation. In bacteria, fungi, yeast and plants the two enzymes are found as separate polypeptide chains. In mammals the enzymes are physically linked on a single bifunctional protein [PMID 8180221]. For an extensive list of sulfonation reactions using 3'-phosphoadenylyl-sulfate, please look at that compound's page.
